Organism: Homo sapiens
Assembly: Heterodimer

Components:
1. JUNB (Transcription factor JunB, UniProt P17275), 1 copy
2. ATF3 (Cyclic AMP-dependent transcription factor ATF-3, UniProt P18847), 1 copy

Evidence: physical interaction evidence used in manual assertion (ECO:0000353); intact:EBI-10890519
References: PMID 32922364, PMID 28186491, PMID 23661758

Complex: bZIP transcription factor complex, ATF3-JUNB
Complex Portal accession: CPX-6476

Transcription factor complex which binds to a specific DNA consensus sequence to regulate transcription. The DNA recognition sequence depends on the composition of the bZIP dimer with the complex either binding to the preferred region of one of the partners or to a novel bZIP cognate site.

Properties: Dimerization is mediated by the basic leucine-zipper (bZIP) 60-80 amino acid domain, consisting of a highly conserved DNA binding basic region and a more diversified leucine zipper dimerization region. The latter domain adopts an alpha helical structure where leucine, or leucine-like, side chains line up on the same side of the helix and interact with the alpha helix of the leucine zipper of the other family member to enable dimer formation. DNA binding specificity appears to be linked to low-affinity binding sites which guide transcription factors to their cognate target sites.

Gene Ontology: RNA polymerase II transcription regulatory region sequence-specific DNA binding (GO:0000977); RNA polymerase II transcription regulator complex (GO:0090575); nucleus (GO:0005634); DNA-binding transcription factor activity, RNA polymerase II-specific (GO:0000981); regulation of transcription by RNA polymerase II (GO:0006357)